EC 3.5.4.39: GTP cyclohydrolase IV (BRENDA)
Reaction: GTP + H2O = 7,8-dihydroneopterin 2',3'-cyclic phosphate + formate + diphosphate
Class: Hydrolases > Acting on carbon-nitrogen bonds, other than peptide bonds > In cyclic amidines
Synonyms: GTP cyclohydrolase MptA, MptA
BRENDA pathways: 6-hydroxymethyl-dihydropterin diphosphate biosynthesis
MetaCyc pathways: 6-hydroxymethyl-dihydropterin diphosphate biosynthesis II (Methanocaldococcus); 6-hydroxymethyl-dihydropterin diphosphate biosynthesis V (Pyrococcus)

Grochowski, L.L.; Xu, H.; Leung, K.; White, R.H. Characterization of an Fe(2+)-dependent archaeal-specific GTP cyclohydrolase, MptA, from Methanocaldococcus jannaschii (2007), Biochemistry, 46, 6658-6667.
Organisms: Methanocaldococcus jannaschii
Protein: mptA (Q58185)
Natural substrates and products: GTP + H2O -> 7,8-dihydroneopterin 2',3'-cyclic phosphate + formate + diphosphate (the enzyme is involved in methanopterin biosynthesis in methanogenic archaea)
Substrates and products: beta,gamma-methylene-GTP + H2O -> ? (hydrolyzed at 10% of the specific activity compared to GTP); GDP + H2O -> ? (hydrolyzed at about 45% of the specific activity compared to GTP); GTP + H2O -> 7,8-dihydroneopterin 2',3'-cyclic phosphate + formate + diphosphate; GTP-gamma-S + H2O -> ? (hydrolyzed at 130% of the specific activity compared to GTP); no activity with: dGTP, GMP, 7-methyl-GTP, ATP, fapy-GMP or ITP
Metals and ions: Fe2+ (required. Mutation of conserved histidine residues H200N, H293N, and H295N, expected to be involved in Fe2+ binding, results in reduced enzymatic activity but no reduction in the amount of bound iron); Zn2+ (0.5:1 molar ratio of zinc to enzyme monomer. The zinc content of the mutants H200N and H293N is similar to that of the wild type. Mutant H101N shows an increased amount of zinc (1:1 molar ratio of zinc to monomer))
Inhibitors (-): 7-methyl-GTP (included along with 2 mM GTP in the incubation mixture. 36% inhibition); dGTP (included along with 2 mM GTP in the incubation mixture. 28% inhibition); fapy-GMP (coincubation of MptA with fapyGMP (about 1 mM) and GTP (2 mM) results in a 5-fold reduction in activity); GMP (included along with 2 mM GTP in the incubation mixture. 43% inhibition)
KM: 0.096 mM for GTP (pH 7.2, 70°C)
Variants: C163S-alkylcysteine (when incubated with N-ethylmaleimide, the enzyme loses 67% activity. Iodoacetamide reduces activity by 33%); E50D (no effect on specific activity of the enzyme); H101N (mutation does not affect the ability of the enzyme to form dihydro-D-neopterin 2',3'-cyclic phosphate nor does it have a reduced amount of iron); H200N/E50D (decrease in the specific activity); H293N (decrease in the specific activity); H295N (decrease in the specific activity); H295N (results in a majority of the protein being expressed in an insoluble form)
Subunits: dimer (2 * 37000, SDS-PAGE); dimer (2 * 36300, SDS-PAGE)
Molecular weight: 36300 Da (2 * 36300, SDS-PAGE); 37000 Da (2 * 37000, SDS-PAGE); 84000 Da (gel filration)
pH optimum: 6.5; 7.2 (assay at)
pH range: 6-7.5 (pH 6.0: 55% of maximal activity, pH 7.5: about 40% of maximal activity)
Temperature optimum: 70 °C (assay at)
Thermal stability: 80 °C (10 min, 27% loss of activity); 90 °C (10 min, 60% loss of activity); 100 °C (10 min, 89% loss of activity)
Oxidation stability: the enzyme readily loses activity upon exposure to air. MptA loses all activity within 4 days at -20°C. This activity can be restored by adding specific divalent metal ions to the oxygen-inactivated enzyme under anaerobic conditions in the presence of dithiothreitol. Only Fe2+ is capable of restoring activity at the physiologically relevant concentrations of 0.020 mM. Higher concentrations of Mn2+ (0.2 mM) are able to restore activity to 24% of that seen with the Fe2+. At very high concentrations (2 mM) Mn2+ is able to restore MptA activity to a higher level than Fe2+. The Mn2+ enzyme is not inactivated by exposure to oxygen. The addition of reducing agents to the assay mixture is able to partially restore activity in oxygen inactivated MptA
Cloning: expression in Escherichia coli
Names used: GTP cyclohydrolase MptA; MptA